# neuronal membrane glycoprotein M6-b
KEGG ortholog K29166
Symbol: GPM6B
